Interactions between erythrocyte cytoskeletal and exported P. falciparum proteins.

Organism: Plasmodium falciparum 3D7
Source: Malaria Parasite Metabolic Pathways (MPMP)

Category: Physiology > Protein Export

Proteins in the map:
- PF3D7_0402400: Plasmodium exported protein, unknown function gametocyte exported protein 18
- PF3D7_0532600: Plasmodium exported protein, unknown function
- PF3D7_0800600: Plasmodium exported protein (PHISTa), unknown function
- PF3D7_1401600: Plasmodium exported protein (PHISTb), unknown function; MEC domain-containing protein
- PF3D7_1477300: Plasmodium exported protein (PHIST), unknown function
